MNXR154115: 6-Phosphogluconate: Pi antiporter

Reaction: 6-phospho-D-gluconate (MNXM734080) [side 1] + phosphate (MNXM9) [side 2] = 6-phospho-D-gluconate (MNXM734080) [side 2] + phosphate (MNXM9) [side 1]
Mass and charge balanced. Transport between compartments.

The same reaction in each source database:
- BiGG 6PGTt_h (6-Phosphogluconate: Pi antiporter): Phosphate [cytosol] + 6-Phospho-D-gluconate [chloroplast] = 6-Phospho-D-gluconate [cytosol] + Phosphate [chloroplast]
- BiGG 6PGTt_m (6-Phosphogluconate: Pi antiporter): Phosphate [cytosol] + 6-Phospho-D-gluconate [mitochondrion] = 6-Phospho-D-gluconate [cytosol] + Phosphate [mitochondrion]
